C1a-C1b:*-Z:C5a-C1c; C5a-C1c:O5a+*-*+N1a:C1a+C6a-C1b+C6a
KEGG reaction class RC01245 (atom-type changes at the reaction centre, the different atoms and the matched atoms)

## Substrate-product pairs
Pyruvate / Se-Methyl-L-selenocysteine
Pyruvate / L-Selenocystathionine

## Reactions
L-Selenocystathionine + H2O <=> Selenohomocysteine + Ammonia + Pyruvate (R04941)
Se-Methyl-L-selenocysteine + H2O <=> Pyruvate + Ammonia + Methaneselenol (R09366)

## Orthologs
kynurenine---oxoglutarate transaminase / cysteine-S-conjugate beta-lyase / glutamine---phenylpyruvate transaminase [EC:2.6.1.7 4.4.1.13 2.6.1.64] (K00816)
cystathionine gamma-lyase [EC:4.4.1.1] (K01758)
cysteine-S-conjugate beta-lyase [EC:4.4.1.13] (K01760)
cysteine-S-conjugate beta-lyase [EC:4.4.1.13] (K14155)
